GDF7: pathway-derived functional interactions
Reactome functional interaction network. Organism: Homo sapiens.

- GDF7 is acted on by [expression control] CTCF, RAD21.